(16S,17S)-epoxy-protectin (cpd45943) in ModelSEED biochemistry

formula C22H29O3, charge -1, mass 341.469; SMILES CC/C=C\C[C@@H]1O[C@H]1/C=C/C=C/C=C\C/C=C\C/C=C\CCC(=O)[O-]; InChIKey XLYRHVKBJYDBOS-JTFGAIIUSA-M

MetaCyc CPD-25482

Formed in:
- PCTR1 <=> GSH + (16S,17S)-epoxy-protectin (rxn58917)
- (4Z,7Z,10Z,13Z,15E,17S,19Z)-17-hydroperoxydocosa-4,7,10,13,15,19-hexaenoate => H2O + (16S,17S)-epoxy-protectin (rxn59899)
Consumed in:
- H2O + (16S,17S)-epoxy-protectin <=> protectin D1 (rxn57097)